Tyk2: innate immunity interactions
Curated in InnateDB. Organism: Mus musculus.

Il13ra1 physically associates with Tyk2 (physical association). coimmunoprecipitation, PMID 10409622
Tyk2 phosphorylates Il13ra1 (phosphorylation reaction; Il13ra1 as enzyme target, Tyk2 as enzyme). protein kinase assay, PMID 10409622